TZD18
Type: synthetic organic

Targets:
1. Peroxisome proliferator-activated receptor-α [PPARA] (agonist; pIC50 7.6; human; PMID 14701675)
2. Peroxisome proliferator-activated receptor-γ [PPARG] (agonist, full agonist, non-selective; pIC50 7.2; human; PMID 14701675)